systemic inflammatory response syndrome
Key event 1844, AOP-Wiki

Level of organisation: Individual

Part of:
- Dysregulated prolonged Toll Like Receptor 9 (TLR9) activation leading to Multi Organ Failure involving Acute Respiratory Distress Syndrome (ARDS) (AOP 377, as key event)
- AOP for thyroid disorder caused by triphenyl phosphate via TRβ activation (AOP 393, as key event)